A drug

## Properties
- Formula: CH2Cl2O6P2. 2Na
- Exact mass: 287.8499
- Mol weight: 288.85

## Efficacy
- Antihypercalcemia, Antiresorptive

## Class
- Musculo-skeletal system agent
- DG03232  Osteoporosis agent
- DG01600  Bisphosphonate

The drug described above: Clodronic acid disodium salt
KEGG drug D07720
Also called: Disodium clodronate; Clodronate disodium; Bonefos (TN)

## Classification
- Anatomical Therapeutic Chemical (ATC) classification > M MUSCULO-SKELETAL SYSTEM > M05 DRUGS FOR TREATMENT OF BONE DISEASES > M05B DRUGS AFFECTING BONE STRUCTURE AND MINERALIZATION > M05BA Bisphosphonates > M05BA02 Clodronic acid
- Drug groups > Musculo-skeletal system agent > DG03232  Osteoporosis agent > DG01600  Bisphosphonate > DG00781  Clodronic acid

## Comment
- Bisphosphonate
- ATC code: M05BA02
- Chemical structure group: DG00781

## Cross-references
- CAS: 22560-50-5
- PubChem: 51092016
- LigandBox: D07720
- NIKKAJI: J286.245J J395.799C
